Compound: Sucrose 6-phosphate
KEGG compound C16688
Also called: 6-Phosphosucrose; 6-O-Phosphonosucrose; beta-D-Fructofuranosyl-6-O-phosphono-alpha-D-glucopyranoside

[Properties]
- Formula: C12H23O14P
- Exact mass: 422.0825
- Mol weight: 422.28

[Reactions]
- Sucrose + Protein N(pi)-phospho-L-histidine <=> Sucrose 6-phosphate + Protein histidine (R00811, EC 2.7.1.211)
- Sucrose 6-phosphate + H2O <=> D-Fructose + D-Glucose 6-phosphate (R03921, EC 3.2.1.26)

[Pathways]
- Starch and sucrose metabolism (map00500)
- Phosphotransferase system (PTS) (map02060)

[Cross-references]
- PubChem: 51091010
- ChEBI: 131603
- KNApSAcK: C00007452
- J-GLOBAL: J1.510.114H
